Type: phenotype
Organism: Homo sapiens

Curated causal relations that act on it:
- CCL2 (C-C motif chemokine 2) up-regulates [this phenotype] (indirect).
  Evidence (PMID 32446778; Homo sapiens): Taken together, these data clearly indicate that, in SARS-CoV in-fection, [this phenotype] is the ultimate result of a cytokine storm. In this scenario,the release by immune effector cells of large amounts of pro-in-flammatory cytokines (IFNα, IFNγ, IL-1β, IL-6, IL-12, IL-18, IL-33,TNFα, TGFβ) and chemokines (CXCL10, CXCL8, CXCL9, CCL2, CCL3,CCL5) precipitates and sustains the aberrant systemic inflammatoryresponse. The cytokine storm is readily followed by theimmune system "attacking" the body, which in turn will cause ARDSand multiple organ failure, the final result being death, at least in themost severe cases of SARS-CoV-2 infection
- CXCL10 (C-X-C motif chemokine 10) up-regulates [this phenotype] (indirect).
  Evidence (PMID 32446778; Homo sapiens): Taken together, these data clearly indicate that, in SARS-CoV in-fection, [this phenotype] is the ultimate result of a cytokine storm. In this scenario,the release by immune effector cells of large amounts of pro-in-flammatory cytokines (IFNα, IFNγ, IL-1β, IL-6, IL-12, IL-18, IL-33,TNFα, TGFβ) and chemokines (CXCL10, CXCL8, CXCL9, CCL2, CCL3,CCL5) precipitates and sustains the aberrant systemic inflammatoryresponse. The cytokine storm is readily followed by theimmune system "attacking" the body, which in turn will cause ARDSand multiple organ failure, the final result being death, at least in themost severe cases of SARS-CoV-2 infection
- CXCL8 (Interleukin-8) up-regulates [this phenotype] (indirect).
  Evidence (PMID 32446778; Homo sapiens): Taken together, these data clearly indicate that, in SARS-CoV in-fection, [this phenotype] is the ultimate result of a cytokine storm. In this scenario,the release by immune effector cells of large amounts of pro-in-flammatory cytokines (IFNα, IFNγ, IL-1β, IL-6, IL-12, IL-18, IL-33,TNFα, TGFβ) and chemokines (CXCL10, CXCL8, CXCL9, CCL2, CCL3,CCL5) precipitates and sustains the aberrant systemic inflammatoryresponse. The cytokine storm is readily followed by theimmune system "attacking" the body, which in turn will cause ARDSand multiple organ failure, the final result being death, at least in themost severe cases of SARS-CoV-2 infection
- IFNG (Interferon gamma) up-regulates [this phenotype] (indirect).
  Evidence (PMID 32446778; Homo sapiens): Taken together, these data clearly indicate that, in SARS-CoV in-fection, [this phenotype] is the ultimate result of a cytokine storm. In this scenario,the release by immune effector cells of large amounts of pro-in-flammatory cytokines (IFNα, IFNγ, IL-1β, IL-6, IL-12, IL-18, IL-33,TNFα, TGFβ) and chemokines (CXCL10, CXCL8, CXCL9, CCL2, CCL3,CCL5) precipitates and sustains the aberrant systemic inflammatoryresponse. The cytokine storm is readily followed by theimmune system "attacking" the body, which in turn will cause ARDSand multiple organ failure, the final result being death, at least in themost severe cases of SARS-CoV-2 infection
- Immune_response (phenotype) up-regulates [this phenotype] (indirect).
  Evidence (PMID 32446778; Homo sapiens): The presence of SARS-CoV-2 in the lung induces an uncontrolled generalized immune response. Several immune cells (like T-lymphocytes, macrophages and dendritic cells) sustain the impressive secretion of cytokines and chemokines ultimately leading to acute respiratory distress syndrome. These data clearly indicate that, in SARS-CoV in-fection, [this phenotype] is the ultimate result of a cytokine storm.
- Inflammation (phenotype) up-regulates [this phenotype] (indirect).
  Evidence (PMID 32446778; Homo sapiens): The presence of SARS-CoV-2 in the lung induces an uncontrolled generalized immune response. Several immune cells (like T-lymphocytes, macrophages and dendritic cells) sustain the impressive secretion of cytokines and chemokines ultimately leading to acute respiratory distress syndrome. These data clearly indicate that, in SARS-CoV in-fection, [this phenotype] is the ultimate result of a cytokine storm.
- Macrophage_activation (phenotype) up-regulates [this phenotype] (indirect).
  Evidence (PMID 32446778; Homo sapiens): The presence of SARS-CoV-2 in the lung induces an uncontrolled generalized immune response. Several immune cells (like T-lymphocytes, macrophages and dendritic cells) sustain the impressive secretion of cytokines and chemokines ultimately leading to acute respiratory distress syndrome. These data clearly indicate that, in SARS-CoV in-fection, [this phenotype] is the ultimate result of a cytokine storm.
- TNF (Tumor necrosis factor) up-regulates [this phenotype] (indirect).
  Evidence (PMID 32446778; Homo sapiens): Taken together, these data clearly indicate that, in SARS-CoV in-fection, [this phenotype] is the ultimate result of a cytokine storm. In this scenario,the release by immune effector cells of large amounts of pro-in-flammatory cytokines (IFNα, IFNγ, IL-1β, IL-6, IL-12, IL-18, IL-33,TNFα, TGFβ) and chemokines (CXCL10, CXCL8, CXCL9, CCL2, CCL3,CCL5) precipitates and sustains the aberrant systemic inflammatoryresponse. The cytokine storm is readily followed by theimmune system "attacking" the body, which in turn will cause ARDSand multiple organ failure, the final result being death, at least in themost severe cases of SARS-CoV-2 infection
- T_cell_activation (phenotype) up-regulates [this phenotype] (indirect).
  Evidence (PMID 32446778; Homo sapiens): The presence of SARS-CoV-2 in the lung induces an uncontrolled generalized immune response. Several immune cells (like T-lymphocytes, macrophages and dendritic cells) sustain the impressive secretion of cytokines and chemokines ultimately leading to acute respiratory distress syndrome. These data clearly indicate that, in SARS-CoV in-fection, [this phenotype] is the ultimate result of a cytokine storm.

Regulated entity: ARDS
Identifier: SIGNOR-PH128